# Isoandrocymbine
KEGG compound C16708

## Properties
  Formula: C21H25NO5
  Exact mass: 371.1733
  Mol weight: 371.43

## Reactions
  (S)-Autumnaline + NADPH + Oxygen + H+ <=> Isoandrocymbine + NADP+ + 2 H2O (R08448, EC 1.14.21.-)
  Isoandrocymbine + S-Adenosyl-L-methionine <=> O-Methylandrocymbine + S-Adenosyl-L-homocysteine (R08449, EC 2.1.1.-)

## Pathways
  Isoquinoline alkaloid biosynthesis (map00950)
  Biosynthesis of alkaloids derived from shikimate pathway (map01063)
  Biosynthesis of secondary metabolites (map01110)

## Classification
  Phytochemical compounds > Alkaloids > Alkaloids derived from tyrosine > Isoquinoline alkaloids

## Cross-references
  PubChem: 96023232
  NIKKAJI: J781.868H
